2-Oxosuberate (cpd16398) in ModelSEED biochemistry

formula C8H10O5, charge -2, mass 186.0; SMILES O=C([O-])CCCCCC(=O)C(=O)[O-]; InChIKey HAGOOZVJLSSXGZ-UHFFFAOYSA-L

Synonyms: 2-Oxooctanedionic acid; 2-oxooctanedioate; 2-oxooctanedioic acid dianion; 2-oxooctanedionic acid; 2-oxosuberate dianion; alpha-Ketosuberate; alpha-ketosuberate

KEGG C16589; MetaCyc CPD-337; ChEBI 177882

Formed in:
- NAD + 1-Hydroxyhexane-1,2,6-tricarboxylate <=> NADH + CO2 + 2-Oxosuberate (rxn11746, EC 1.1.1.-)
- NAD + (-)threo-iso(homo)3citrate <=> NADH + CO2 + 2-Oxosuberate (rxn39887)
Consumed in:
- H+ + 2-Oxosuberate => CO2 + 7-oxoheptanoic acid (rxn11855)